Guanine nucleotide-binding protein G(T) subunit gamma-T1 (GNGT1, UniProt P63211)

Organism: Homo sapiens

Regulation
[Muscarinic acetylcholine receptor M1:5-hydroxytryptamine receptor 2C:Gαq:Guanine nucleotide-binding protein G(I)/G(S)/G(T) subunit beta-1:Guanine nucleotide-binding protein G(T) subunit gamma-T1:Tubby protein homolog] activates (+) [Gαq:1-phosphatidylinositol 4,5-bisphosphate phosphodiesterase beta1:Tubby protein homolog:PIP2 [3H]]

Function
Guanine nucleotide-binding proteins (G proteins) are involved as a modulator or transducer in various transmembrane signaling systems. The beta and gamma chains are required for the GTPase activity, for replacement of GDP by GTP, and for G protein-effector interaction.